F2R-TMED2 complex
Homo sapiens, CORUM

p24A and p23 are specific cargo receptors of GPCRs and differentially control GPCR trafficking in the biosynthetic pathway, and thereby, p24A and p23 regulate GPCR signaling in astrocytes. p24A might regulate PAR-1 trafficking from the Golgi apparatus to the plasma membrane and receptor resensitization (PMID: 21219331).

Synonyms: PAR1-p24A complex
Functions: intracellular protein transport; G protein-coupled receptor signaling pathway
Cell line: HEK293 cells
Purification: coimmunoprecipitation
Reference: PMID 21219331

Subunits (2):
- F2R (coagulation factor II thrombin receptor): Proteinase-activated receptor 1
- TMED2 (transmembrane p24 trafficking protein 2): Transmembrane emp24 domain-containing protein 2
